BMP Signaling Pathway in Dentin Development and Diseases
BMP Signaling Pathway in Dentin Development and Diseases. Mengmeng Liu, et al. Cells. 2022 Jul;11(14):2216. PMC9317121, F9

BMP ligands, receptors, and interacting receptors. BMP signal transduction involves a number of ligands, type I and type II serine/threonine kinase receptors, and coreceptors, which regulate the activation of intracellular mediators in interactions with extracellular stimuli. BMPs are classified into several subfamilies according to sequence homology. The BMP signaling pathways. Canonical Smad signaling executes its function through Smad proteins. BMPs interact with the type I and type II receptors to form a heterotetrameric complex. Complex formation and ligand binding can be potentiated by a coreceptor, that is, endoglin, betaglycan, or repulsive guidance molecule (RGM). Upon phosphorylation by the type II receptor, the type I receptor recruits and phosphorylates pathway-specific R Smads (Smad-1, Smad-5 and Smad-8, and Smad-2 and Smad-3), which can form trimers with Smad-4 and translocate to the nucleus. Smads have intrinsic DNA-binding activity and can regulate gene expression by recruitment of chromatin-remodeling machinery and integration with tissue-specific transcription factors. Non-canonical Smad signaling, through phosphorylated TAK (pTAK). Ligand binding induces the formation of the receptor complex. BmpR-I is linked to the TAK1/TAB1 complex through the X-linked inhibitor of apoptosis (XIAP) to phosphorylate and activate the downstream mitogen-activated protein kinases (MAPKs), including p38, ERK1/2, and JNK. Consequently, activation of these kinases leads to their translocation into the nucleus where they phosphorylate and activate and regulate the transcription of downstream target genes. Canonical Smad signaling is intracellularly inhibited by inhibitory Smads, that is, Smad-6 and/or Smad-7, and E3 ubiquitin ligases, such as Smurf1 or Smurf2, whose expression provides the cell with a negative feedback mechanism. The pathway can be antagonized by many mechanisms, including neutralization of ligands by secreted traps, such as noggin, follistatin, gremlin, chordin, chordin-like; secretion of latent ligands bound to their propeptides; or via titration of receptors by nonsignaling ligands, such as BMP-3. ACVR, activin receptor; ACVR2, activin type-2 receptor; ALK, activin receptor-like kinase; AMH, anti-Müllerian hormone; AMHR2, AMH receptor; BMP, bone morphogenetic protein; BmpR, bone morphogenetic protein receptor; ERK, mitogen-activated protein kinase; GDF, growth/differentiation factor; JNK, c-Jun N-terminal kinase; MAPK, mitogen-activated protein kinase; p38, p38 mitogen-activated protein kinases; RGM, repulsive guidance molecule; SBE, Smad binding element; TAK, TGF-activated kinase; TF, transcriptional factor; TGF, transforming growth factor; TGFBR, TGF-β receptor; XIAP, E3 ubiquitin-protein ligase XIAP. The figure is partially adapted with permission from Miyazone et al., 2005, ref. [].

Candidate Homo sapiens genes, from OCR of the figure and alias matching: BMP2, BMP5, SMAD6, SMAD7, SMAD1, SMAD5, SMAD4, MKKS, TF, SMAD2, SMAD3
